Pathway figure: Cell Energy Metabolism and Hyaluronan Synthesis
Paper: Cell Energy Metabolism and Hyaluronan Synthesis. Ilaria Caon, et al. J Histochem Cytochem. 2021 Jan;69(1):35-47. PMC7780193, F1
Automatic matches of the figure's words to Homo sapiens gene names (unchecked): GLC1P, GPI, UGDH, OGT, OGA

Caption: Schematic representation of the biosynthesis of UDP-GlcUA and UDP-GlcNAc (through the hexosamine biosynthetic pathway, shaded in light brown). Connections with the main biochemical pathways are indicated with dotted lines. Protein O-GlcNAcylation in the cytosol and GAGs synthesis in the Golgi are also shown. The mechanism of TSG6 adding HCs from IaI to form the HC-HA matrix is shown in the extracellular space. Abbreviation: Glc, glucose; Gln, glucosamine; GlcNH2, glucosamine; Glc6P, glucose-6-phosphate; Glc1P, glucose-1-phosphate; UDPGlc, UDP-glucose, UDPGlcUA, UDP-glucuronic acid; Fru6P, Fructose-6-phosphate, GlcNH26P, Glucosamine-6 phosphate; GlcNAc6P, N-acetyl-glucosamine-6-phosphate; GlcNAc1P, N-acetyl-glucosamine-1-phosphate; UDPGlcNAc, UDP-N-acetyl-glucosamine; Glu, glutamate; Acetyl-CoA, acetyl-coenzyme A; PP, pyrophosphate. HK; hexokinase; GK, glucokinase; GPI, glucose-6-phosphate isomerase; PGM, phospho glucomutase; UGPP, UDP-Glucose pyrophosphorylase; UGDH, UDP-Glucose dehydrogenase; GFAT, glutamine: fructose-6-phosphate amidotransferase; GNK, glucosamine kinase; GNPNAT1, GlcNH 2-6-phosphate N-acetyltransferase; AGM1, phospho-GlcNAc mutase; UAP, UDP-GlcNAc pyrophosphorylase; OGT, O-GlcNAc transferase; OGA; O-GlcNAcase.
